Reaction: Pchol hs 18 0 18 0 (MNXM147581) + L-serine (MNXM737787) = Ps hs 18 0 18 0 (MNXM148483) + choline (MNXM90)
Not balanced or not checked.
Compounds:
- Pchol hs 18 0 18 0 (MNXM147581; biggM:pchol_hs_18_0_18_0)
- L-serine (MNXM737787; chebi:33384), C3H7NO3, charge 0, SMILES [NH3+][C@@H](CO)C(=O)[O-]
- Ps hs 18 0 18 0 (MNXM148483; biggM:ps_hs_18_0_18_0)
- choline (MNXM90; chebi:15354), C5H14NO, charge 1, SMILES C[N+](C)(C)CCO

The same reaction in each source database:
- BiGG: L-Serine + Pchol hs 18 0 18 0[c] = Choline C5H14NO + Ps hs 18 0 18 0[c]

Names: PSSA1 hs 18 0 18 0

Source identifiers: BiGG PSSA1_hs_18_0_18_0
MetaNetX MNXR103280
